OCH1, Och1p (Saccharomyces cerevisiae S288c)
============================================

Lipid-related gene in the LIPID MAPS Proteome Database (LMP007376). Gene ID 852845. UniProt P31755.

Synonyms: LDB12; NGD29
EC Number: 2.4.1.232
KEGG pathways: Metabolic pathways; N-glycan biosynthesis, high-mannose type; Various types of N-glycan biosynthesis
GO function: alpha-1,6-mannosyltransferase activity (IDA); glycolipid 6-alpha-mannosyltransferase activity (IEA); transferase activity, transferring glycosyl groups (ISS)
GO process: mannosylation (IDA); protein N-linked glycosylation (IMP)
GO component: Golgi cis cisterna (IDA); endoplasmic reticulum (IEA); integral component of membrane (IEA)
Domains: Glycosyltransferase, DXD sugar-binding motif; Nucleotide-diphospho-sugar transferases